Immune Response and Apoptosis-Related Pathways Induced by Aeromonas schubertii Infection of Hybrid Snakehead (Channa maculata♀ × Channa argus♂)
Immune Response and Apoptosis-Related Pathways Induced by Aeromonas schubertii Infection of Hybrid Snakehead (Channa maculata♀ × Channa argus♂). Chun Liu, et al. Pathogens. 2021 Aug;10(8):997. PMC8401259, F5

Significant differentially expressed genes identified by KEGG as involved in the apoptosis signaling pathway. Green boxes indicate significantly decreased expression. Red boxes indicate significantly increased expression. White boxes indicate unchanged expression.

Possible Homo sapiens genes, matched automatically to the figure's text: TNF, FES, FADD, TRADD, TRAF2, MYD88, BID, BAD, CASP6, CASP3, CASP7, CASP9, CASP12, BAX, ATM
